Illustrates the functions of PTEN in the cytoplasm and nucleus
PTEN: an emerging target in rheumatoid arthritis?. Pan Zhou, et al. Cell Commun Signal. 2024;22(NA). PMC11046879, F2

Illustrates the functions of PTEN in the cytoplasm and nucleus. A: Persistent activation of the PI3K/AKT signaling pathway and subsequent mTOR activation upon PTEN loss. This cascade, initiated by the phosphorylation of downstream effector proteins, contributes to processes such as protein and nucleotide synthesis. B: PTEN interacts with MVP in the nucleus in a Ca + dependent way and has a significant function in preserving genome stability while interacting with various proteins

Candidate Homo sapiens genes, from OCR of the figure and alias matching: PTEN, MVP, MTOR, CENPC, MCM2, RAD51, RPA1, NIN
